alpha-D-GlcNAc-(1->2)-[alpha-D,D-Hep-(1->3)]3-alpha-D-Glu-(1->3)-[alpha-D-Glu-(1->6)]3-alpha-D,D-Hep-(1->3)-beta-L-Fuc-(1->3)-alpha-D-GlcNAc-diphospho-ditrans,octacis-undecaprenol (cpd47482) in ModelSEED biochemistry

formula C129H214N2O65P2, charge -2, mass 2895.031; SMILES CC(=O)N[C@H]1[C@@H](O[C@@H]2[C@@H](O[C@@H]3[C@H](O)[C@@H](O[C@@H]4[C@H](O)[C@@H](O[C@@H]5[C@@H](O)[C@@H](O[C@@H]6[C@@H](O)[C@@H](OC[C@H]7O[C@H](OC[C@H]8O[C@H](O[C@H](CO)[C@H]9O[C@H](O[C@H]%10[C@H](O)[C@@H](O[C@H]%11[C@H](O)[C@@H](CO)O[C@H](OP(=O)([O-])OP(=O)([O-])OC/C=C(/C)CC/C=C(/C)CC/C=C(/C)CC/C=C(/C)CC/C=C(/C)CC/C=C(/C)CC/C=C(/C)CC/C=C(/C)CC/C=C(\C)CC/C=C(\C)CCC=C(C)C)[C@@H]%11NC(C)=O)O[C@@H](C)[C@H]%10O)[C@@H](O)[C@@H](O)[C@@H]9O)[C@H](O)[C@@H](O)[C@@H]8O)[C@H](O)[C@@H](O)[C@@H]7O)O[C@H](CO)[C@H]6O)O[C@H](CO)[C@H]5O)O[C@H]([C@H](O)CO)[C@H]4O)O[C@H]([C@H](O)CO)[C@H]3O)O[C@H]([C@H](O)CO)[C@@H](O)[C@@H]2O)O[C@H](CO)[C@@H](O)[C@@H]1O; InChIKey SMUIHKPAIPPXCX-HFRYVDHRSA-L

MetaCyc CPD2DNV-32

Formed in:
- UDP-N-acetylglucosamine + [alpha-D,D-Hep-(1->3)]3-alpha-D-Glu-(1->3)-[alpha-D-Glu-(1->6)]3-alpha-D,D-Hep-(1->3)-beta-L-Fuc-(1->3)-alpha-D-GlcNAc-diphospho-ditrans,octacis-undecaprenol <=> UDP + H+ + alpha-D-GlcNAc-(1->2)-[alpha-D,D-Hep-(1->3)]3-alpha-D-Glu-(1->3)-[alpha-D-Glu-(1->6)]3-alpha-D,D-Hep-(1->3)-beta-L-Fuc-(1->3)-alpha-D-GlcNAc-diphospho-ditrans,octacis-undecaprenol (rxn57381)
Consumed in:
- UDP-D-galactopyranose + alpha-D-GlcNAc-(1->2)-[alpha-D,D-Hep-(1->3)]3-alpha-D-Glu-(1->3)-[alpha-D-Glu-(1->6)]3-alpha-D,D-Hep-(1->3)-beta-L-Fuc-(1->3)-alpha-D-GlcNAc-diphospho-ditrans,octacis-undecaprenol <=> UDP + H+ + beta-D-Gal-(1->4)-alpha-D-GlcNAc-(1->2)-[alpha-D,D-Hep-(1->3)]3-alpha-D-Glu-(1->3)-[alpha-D-Glu-(1->6)]3-alpha-D,D-Hep-(1->3)-beta-L-Fuc-(1->3)-alpha-D-GlcNAc-diphospho-ditrans,octacis-undecaprenol (rxn59138)